Polyamine biosynthetic pathway of trypanosomatid (African, American trypanosomes and Leishmania) is much simpler than the host pathway and lacks spermine and the whole interconversion pathway
Polyamine Metabolism for Drug Intervention in Trypanosomatids. Yolanda Pérez-Pertejo, et al. Pathogens. 2024 Jan;13(1). PMC10820115, F4

The polyamine biosynthetic pathway of trypanosomatid (African, American trypanosomes and Leishmania) is much simpler than the host pathway and lacks spermine and the whole interconversion pathway. However, it is in part devoted to ROS detoxification by means of the conjugation of spermidine to glutathione to form trypanothione (see Figure 3). Polyamine biosynthesis has some specific peculiarities involving: the lack of a true arginase in T. brucei and T. cruzi and the lack of the odc encoding gene in T. cruzi that make this parasite auxotrophic for putrescine and/or spermidine. Abbreviations of the enzymes and transporters and their corresponding EC numbers are given in alphabetic order: AdoMetDC, S-adenosylmethione decarboxylase (EC 4.1.1.50); Arginase (EC 3.5.3.1); DHS, deoxyhypusine synthase (EC: 2.5.1.46); DOHH deoxyhypusine hydroxylase (EC 1.14.99.29); MAT, methionine adenosyltransferase (EC 2.5.1.6); ODC, ornithine decarboxylase (EC 4.1.1.17); POT1, putrescine transport 1 (EC 7.6.2.16); SpdS, spermidine synthase (EC 2.5.1.16); Abbreviations for the metabolites are also given in alphabetic order: AdoMet, S-adenosylmethionine; dcAdoMet, decarboxylated S-adenosylmethionine; eIF5A, eukaryotic translation initiation factor 5A; dh-eIF5A, deoxyhypusine-eIF5A; h-eIF5A, hypusine-eIF5A

Automatic matches of the figure's words to Homo sapiens gene names (unchecked): ACAT1, MAT1A, TCF23, ODC1, SLC25A21, AMD1, POT1, EIF5A, EIF5, EIF5AL1, DHPS, PIEZO1
